MNXR190404: Glycerol-3-phosphate: acyl-coa acyltransferase C18:1(9Z)

Reaction: (9Z)-octadecenoyl-CoA (MNXM1364155) + sn-glycerol 3-phosphate (MNXM66) = 1-octadec-9-enoyl-sn-glycerol 3-phosphate (MNXM145555) + CoA (MNXM727276)
Not balanced or not checked.
Compounds:
- (9Z)-octadecenoyl-CoA (MNXM1364155; chebi:57387), C39H64N7O17P3S, charge -4, SMILES CCCCCCCC/C=C\CCCCCCCC(=O)SCCNC(=O)CCNC(=O)[C@H](O)C(C)(C)COP(=O)([O-])OP(=O)([O-])OC[C@H]1O[C@@H](N2C=NC3=C2N=CN=C3N)[C@H](O)[C@@H]1OP(=O)([O-])[O-]
- sn-glycerol 3-phosphate (MNXM66; chebi:57597), C3H7O6P, charge -2, SMILES O=P([O-])([O-])OC[C@H](O)CO
- 1-octadec-9-enoyl-sn-glycerol 3-phosphate (MNXM145555; biggM:1odec9eg3p)
- CoA (MNXM727276; chebi:57287), C21H32N7O16P3S, charge -4, SMILES CC(C)(COP(=O)([O-])OP(=O)([O-])OC[C@H]1O[C@@H](N2C=NC3=C2N=CN=C3N)[C@H](O)[C@@H]1OP(=O)([O-])[O-])[C@@H](O)C(=O)NCCC(=O)NCCS

The same reaction in each source database:
- BiGG G3PAT1819Z_c (Glycerol-3-phosphate: acyl-coa acyltransferase C18:1(9Z)): Coenzyme A + 1-octadec-9-enoyl-sn-glycerol 3-phosphate = Glycerol 3-phosphate + Octadecenoyl-CoA (n-C18:1CoA)
- ModelSEED rxn34961 (glycerol-3-phosphate: acyl-coa acyltransferase (18:1(9Z)); R_G3PAT1819Z): Glycerol-3-phosphate + Oleoyl-CoA = CoA + 1-octadec-9-enoyl-sn-glycerol 3-phosphate
